Organism: Chlorobium luteolum (strain DSM 273 / BCRC 81028 / 2530) (Pelodictyon luteolum)

Member: Glycerol-3-phosphate dehydrogenase [NAD(P)+], gene gpsA (Plut_2057), UniProt Q3B182, EC 1.1.1.94
  dihydroxyacetone phosphate + NADH + H(+) => sn-glycerol 3-phosphate + NAD(+) [RHEA:11092]
  dihydroxyacetone phosphate + NADPH + H(+) => sn-glycerol 3-phosphate + NADP(+) [RHEA:11096]
  Location: Cytoplasm
  Function: Catalyzes the reduction of the glycolytic intermediate dihydroxyacetone phosphate (DHAP) to sn-glycerol 3-phosphate (G3P), the key precursor for phospholipid synthesis.
  Evidence for the pathway: by sequence model

Pathway: glycerophospholipid metabolism (membrane lipid metabolism) in Chlorobium luteolum (strain DSM 273 / BCRC 81028 / 2530) (Pelodictyon luteolum).
